Representative cardiovascular disease pathway
A Novel Discovery: Holistic Efficacy at the Special Organ Level of Pungent Flavored Compounds from Pungent Traditional Chinese Medicine. Zhao Chen, et al. Int J Mol Sci. 2019 Feb;20(3):752. PMC6387020, F5

The representative cardiovascular disease pathway. The solid arrow represents molecular interaction or relation (activation), the dashed arrows indirect link or unknown reaction. The circle represents chemical compound, DNA and other moleculee. : molecular interaction or relation (inhibition). : Phosphorylation, : dephosphorylation.

Possible Homo sapiens genes, matched automatically to the figure's text: AKT1, MAPK14, MAPK1, MAPK3, PTGS1, TBXAS1, PRKCA, PTGS2, HSPB1, CDC42, SRC, CASP9, CACNA1C, BAD
